Pathway figure: Nrf2/Keap1 signaling pathway
Paper: Nrf2 in cancers: A double‐edged sword. Shijia Wu, et al. Cancer Med. 2019 May;8(5):2252-2267. PMC6536957, F1
Candidate Mus musculus genes, from OCR of the figure and alias matching: Cul3, Keap1, 106821731

Caption: Nrf2/Keap1 signaling pathway. Under basal conditions, Nrf2 binds to Keap1 by its two motifs (ETGE and DLG) and activates Cul3‐mediated ubiquitination followed by proteasomal degradation. Under stress conditions, due to the modification of Keap1 cysteine residues, Nrf2 dissociates from Keap1 and translocates into the nucleus. Nrf2 then forms a heterodimer with sMaf protein and binds to ARE to initiate the transcription of various downstream genes
